MNXR116979: RXN-11510.c

Reaction: a reduced two electron carrier + 2-phenylacetaldehyde + NH4(+) = 2-phenylethylamine + Acceptor + H2O
Not balanced or not checked.
Compounds:
- a reduced two electron carrier (MNXM36; metacycM:Donor-H2), H4*, charge 0, SMILES [H][*]([H])([H])[H]
- 2-phenylacetaldehyde (MNXM473; chebi:16424), C8H8O, charge 0, SMILES O=CCC1=CC=CC=C1
- NH4(+) (MNXM729302; chebi:28938), H4N, charge 1, SMILES [H][N+]([H])([H])[H]
- 2-phenylethylamine (MNXM660; chebi:225237), C8H12N, charge 1, SMILES [NH3+]CCC1=CC=CC=C1
- Acceptor (MNXM8975; keggC:C00028)
- H2O (WATER; mnx:WATER), H2O, charge 0, SMILES [H]O[H]
EC numbers: 1.4.98; 1.4.99.-

The same reaction in each source database:
- MetaCyc RXN-11510: 2-phenylethylamine + H2O + an oxidized electron carrier => phenylacetaldehyde + ammonium + a reduced two electron carrier
- ModelSEED rxn21898 (RXN-11510.c): H2O + Phenethylamine + Acceptor = NH3 + H+ + alpha-Tolualdehyde + Donor-H2
- ModelSEED rxn21899 (RXN-11510.p): H2O + Phenethylamine + Acceptor = NH3 + H+ + alpha-Tolualdehyde + Donor-H2
- ModelSEED rxn47959: H2O + Phenethylamine + Acceptor = alpha-Tolualdehyde + NH4+ + Donor-H2
